ErbB2-Dependent Chemotaxis Requires Microtubule Capture and Stabilization Coordinated by Distinct Signaling Pathways
ErbB2-Dependent Chemotaxis Requires Microtubule Capture and Stabilization Coordinated by Distinct Signaling Pathways. Khedidja Benseddik, et al. PLoS One. 2013;8(1):e55211. PMC3558493, F8

Our data show that ErbB2 controls microtubules via distinct, but complementary, signaling pathways. The Memo/RhoA and the PLCγ/cPKC pathways converge to control ACF7 localization at the leading edge, allowing microtubule capture. While PKCζ is also required downstream of PLCγ, its mode of action is still unknown. The PI3K/Akt pathway contributes to microtubule stability, at later stages, and involves the combined effect of the PAK/Stathmin pathway and repression of GSK3 activity. Microtubule capture and stabilization allow the chemotactic response to HRG.

Text mining of the figure suggests these Homo sapiens genes: ERBB2, RHOA, CDC42, RAC1, PAK1, APC
